pyridoxal (Homo sapiens): relations recorded in PANTHER
The pairs below are inferred automatically from reactions and complexes. Any citations are for those, not for the pair itself.

pyridoxal is produced from 4-pyridoxolactone; pyridoxine [PMID 6088736, 9601034].
pyridoxal is used to produce pyridoxamine.